E3 ubiquitin-protein ligase MUL1
KEGG ortholog K15688
Symbol: MUL1
EC: 2.3.2.27

[Pathways]
Mitophagy - animal (map04137)

[Functional classification]
KEGG Orthology (KO) > Brite Hierarchies > Protein families: genetic information processing > Ubiquitin system
Enzymes > 2. Transferases > 2.3  Acyltransferases > 2.3.2  Aminoacyltransferases > 2.3.2.27  RING-type E3 ubiquitin transferase
Ubiquitin system > Ubiquitin ligases (E3) > Single Ring-finger type E3 > Other single Ring-finger type E3

[Genes in model organisms]
Homo sapiens (human): MUL1
Mus musculus (house mouse): Mul1
Drosophila melanogaster (fruit fly): Mul1
Arabidopsis thaliana (thale cress): SPL2, ZCF61, DAL1
Rattus norvegicus (rat): Mul1
Danio rerio (zebrafish): mul1, mul3, mul2
Oryza sativa japonica (Japanese rice): 4331809, 4344112

[References]
Li W et al. Genome-wide and functional annotation of human E3 ubiquitin ligases identifies MULAN, a mitochondrial E3 that regulates the organelle's dynamics and signaling. PLoS One 3:e1487 (2008) doi:10.1371/journal.pone.0001487
